Beard2005_Mitochondrial_Respiration (BioModels MODEL4151491057)

Publication: PMID 16163394

This is the model described in the article:
A biophysical model of the mitochondrial respiratory system and oxidative phosphorylation.
Beard DA. PLoS Comput Biol. 2005 Sep;1(4):e36. Pubmed ID: 16163394 , doi: 10.1371/journal.pcbi.0010036 .
Abstract:
A computational model for the mitochondrial respiratory chain that appropriately balances mass, charge, and free energy transduction is introduced and analyzed based on a previously published set of data measured on isolated cardiac mitochondria. The basic components included in the model are the reactions at complexes I, III, and IV of the electron transport system, ATP synthesis at F1F0 ATPase, substrate transporters including adenine nucleotide translocase and the phosphate-hydrogen co-transporter, and cation fluxes across the inner membrane including fluxes through the K+/H+ antiporter and passive H+ and K+ permeation. Estimation of 16 adjustable parameter values is based on fitting model simulations to nine independent data curves. The identified model is further validated by comparison to additional datasets measured from mitochondria isolated from rat heart and liver and observed at low oxygen concentration. To obtain reasonable fits to the available data, it is necessary to incorporate inorganic-phosphate-dependent activation of the dehydrogenase activity and the electron transport system. Specifically, it is shown that a model incorporating phosphate-dependent activation of complex III is able to reasonably reproduce the observed data. The resulting validated and verified model provides a foundation for building larger and more complex systems models and investigating complex physiological and pathophysiological interactions in cardiac energetics.
This model was taken from the CellML repository and automatically converted to SBML.
The original model was: Beard, 2005 version 03
The original CellML model was created and curated by:
Geoffrey Nunns
The University of Auckland, Bioengineering Research Group


Rules and equations
- d(H_x)/dt = 1 / r_buff * (-J_DH - 3 * J_C1 - 4 * J_C3 - 2 * J_C4 + (n_A - 1) * J_F1 + 2 * J_Pi1 + J_Hle - J_KH) / W_x
- d(K_x)/dt = (J_KH + J_K) / W_x
- d(Mg_x)/dt = (-J_MgATPx - J_MgADPx) / W_x
- d(NADH_x)/dt = (J_DH - J_C1) / W_x
- d(QH2)/dt = (J_C1 - J_C3) / W_x
- d(Cred)/dt = (2 * J_C3 - 2 * J_C4) / W_i
- d(ATP_x)/dt = (J_F1 - J_ANT) / W_x
- d(ADP_x)/dt = (-J_F1 + J_ANT) / W_x
- d(ATP_mx)/dt = J_MgATPx / W_x
- d(ADP_mx)/dt = J_MgADPx / W_x
- d(Pi_x)/dt = (-J_F1 + J_Pi1) / W_x
- d(ATP_i)/dt = (J_ATP + J_ANT + J_AKi) / W_i
- d(ADP_i)/dt = (J_ADP - J_ANT - 2 * J_AKi) / W_i
- d(AMP_i)/dt = (J_AMP + J_AKi) / W_i
- d(ATP_mi)/dt = J_MgATPi / W_i
- d(ADP_mi)/dt = J_MgADPi / W_i
- d(Pi_i)/dt = (-J_Pi1 + J_Pi2) / W_i
- d(dPsi)/dt = (4 * J_C1 + 2 * J_C3 + 4 * J_C4 - n_A * J_F1 - J_ANT - J_Hle - J_K) / C_im
- d(O2)/dt = 0
- H_e = 1 * 10^(-pH_e)
- W_x = 0.9 * W_m
- W_i = 0.1 * W_m
- H_i = H_e
- K_i = K_e
- Psi_x = (-0.65) * dPsi
- Psi_i = 0.35 * dPsi
- J_ANT = {x_ANT * (ADP_fi / (ADP_fi + ATP_fi * exp((-F) * Psi_i / RT)) - ADP_fx / (ADP_fx + ATP_fx * exp((-F) * Psi_x / RT))) * 1 / (1 + k_mADP / ADP_fi) if ADP_fi > mincond or ATP_fi > mincond; otherwise 0}
- ATP_fx = ATP_x - ATP_mx
- J_MgATPx = x_MgA * (ATP_fx * Mg_x - K_DT * ATP_mx)
- ADP_fx = ADP_x - ADP_mx
- J_MgADPx = x_MgA * (ADP_fx * Mg_x - K_DD * ADP_mx)
- ATP_fi = ATP_i - ATP_mi
- ADP_fi = ADP_i - ADP_mi
- J_MgADPi = x_MgA * (ADP_fi * Mg_i - K_DD * ADP_mi)
- J_ATP = gamma * p_A * (ATP_e - ATP_i)
- J_ADP = gamma * p_A * (ADP_e - ADP_i)
- J_AMP = gamma * p_A * (AMP_e - AMP_i)
- J_Pi2 = gamma * x_Pi2 * (Pi_e - Pi_i)
- H2PIi = Pi_i * H_i / (H_i + k_dHPi)
- H2PIx = Pi_x * H_x / (H_x + k_dHPi)
- J_Pi1 = x_Pi1 * (H_x * H2PIi - H_i * H2PIx) / (H2PIi + k_PiH)
- J_AKi = x_AK * (K_AK * ADP_i * ADP_i - AMP_i * ATP_i)
- J_Hle = x_Hle * dPsi * (H_i * exp(F * dPsi / RT) - H_x) / (exp(F * dPsi / RT) - 1)
- J_K = x_K * dPsi * (K_i * exp(F * dPsi / RT) - K_x) / (exp(F * dPsi / RT) - 1)
- J_KH = x_KH * (K_i * H_x - K_x * H_i)
- NAD_x = NADtot - NADH_x
- Q = Qtot - QH2
- Cox = Ctot - Cred
- ADP_fe = ADP_e - ADP_me
- ADP_me = (K_DD + ADP_e + Mg_tot - ((K_DD + ADP_e + Mg_tot)^2 - 4 * Mg_tot * ADP_e)^0.5) / 2
- Mg_e = Mg_tot - ADP_me
- Mg_i = Mg_e
- dG_H = F * dPsi + RT * ln(H_i / H_x)
- J_DH = x_DH * (r * NAD_x - NADH_x) * (1 + Pi_x / k_Pi1) / (1 + Pi_x / k_Pi2)
- dG_C1op = dG_C1o - RT * ln(H_x / 1e-07) - RT * ln(Q / QH2)
- J_C1 = x_C1 * (exp((-(dG_C1op + 4 * dG_H)) / RT) * NADH_x - NAD_x)
- dG_C3op = dG_C3o + 2 * RT * ln(H_x / 1e-07) - RT * ln(QH2 / Q)
- J_C3 = x_C3 * (1 + Pi_x / k_Pi3) / (1 + Pi_x / k_Pi4) * (exp((-(dG_C3op + 4 * dG_H - 2 * F * dPsi)) / (2 * RT)) * Cox - Cred)
- dG_C4op = dG_C4o - 2 * RT * ln(H_x / 1e-07) + RT / 2 * ln(O2 / 1)
- J_C4 = x_C4 / (1 + k_O2 / O2) * Cred / Ctot * (exp((-dG_C4op - 2 * dG_H) / (2 * RT)) * Cred - Cox * exp(F * dPsi / RT))
- J_F1 = x_F1 * (exp((-(dG_F1o - n_A * dG_H)) / RT) * K_DD / K_DT * ADP_mx * Pi_x - ATP_mx * 1)
- J_MgATPi = x_MgA * (ATP_fi * Mg_i - K_DT * ATP_mi)

Parameters
t; Mg_tot = 0.005; Pi_e = 0.001; ADP_e = 0.0013; RT = 2.4734; F = 0.096485; n_A = 3; dG_C1o = -69.37; dG_C3o = -32.53; dG_C4o = -122.94; dG_F1o = 36.03; pH_e = 7.1
K_e = 0.15; ATP_e = 0; AMP_e = 0; k_dHPi = 1.77828e-07; k_dHatp = 3.31131e-07; k_dHadp = 5.12861e-07; K_DT = 2.4e-05; K_DD = 0.000347; K_AK = 0.4331; W_m = 0.72376; gamma = 5.99; Ctot = 0.0027
Qtot = 0.00135; NADtot = 0.00297; k_Pi1 = 0.00013413; k_Pi2 = 0.00067668; k_Pi3 = 0.00019172; k_Pi4 = 0.02531; k_PiH = 0.00045082; r = 4.5807; x_DH = 0.09183; x_C1 = 0.36923; x_C3 = 0.091737; x_C4 = 3.2562e-05
x_F1 = 150.93; x_ANT = 0.0079204; x_Pi1 = 339430; x_KH = 2.9802e+07; x_Hle = 250; x_K = 0; k_mADP = 3.5e-06; x_AK = 0; p_A = 85; k_O2 = 0.00012; r_buff = 4.253; x_MgA = 1e+06
x_Pi2 = 327; mincond = 1e-12; H_x = 6.30957e-08; K_x = 0.14; Mg_x = 0.005; NADH_x = 0.0015; QH2 = 0.0008; Cred = 0.001; ATP_x = 0; ADP_x = 0.01; ATP_mx = 0; ADP_mx = 0
Pi_x = 0.001; ATP_i = 0; ADP_i = 0; AMP_i = 0; ATP_mi = 0; ADP_mi = 0; Pi_i = 0.001; dPsi = 160; C_im = 1e-06; O2 = 2.6e-05